A compound

Properties
Formula: C17H19NO4
Exact mass: 301.1314
Mol weight: 301.34

Reactions
S-Adenosyl-L-methionine + this compound <=> S-Adenosyl-L-homocysteine + (S)-Norreticuline (R05212, EC 2.1.1.116)
S-Adenosyl-L-methionine + this compound <=> S-Adenosyl-L-homocysteine + (S)-Nororientaline (R05213, EC 2.1.1.121)
S-Adenosyl-L-methionine + (S)-Norlaudanosoline <=> S-Adenosyl-L-homocysteine + this compound (R05214, EC 2.1.1.128)
(S)-Coclaurine <=> this compound (R08456)
S-Adenosyl-L-methionine + this compound <=> S-Adenosyl-L-homocysteine + 3'-Hydroxy-N-methyl-(S)-coclaurine (R08794, EC 2.1.1.115)

Pathways
Isoquinoline alkaloid biosynthesis (map00950)
Biosynthesis of secondary metabolites (map01110)

Classification
Phytochemical compounds > Alkaloids > Alkaloids derived from tyrosine > Isoquinoline alkaloids

The compound described above: (S)-6-O-Methylnorlaudanosoline
KEGG compound C06517
Also called: (S)-3'-Hydroxycoclaurine

Cross-references
PubChem: 8748
ChEBI: 27460
NIKKAJI: J1.547.786E
